LncRNAs are mediators of angiogenesis and inflammation in EC
Exploring lncRNA-Mediated Regulatory Networks in Endometrial Cancer Cells and the Tumor Microenvironment: Advances and Challenges. Peixin Dong, et al. Cancers (Basel). 2019 Feb;11(2):234. PMC6406952, F2

LncRNAs are mediators of angiogenesis and inflammation in EC. TUG1 and TDRG1 stimulate the VEGF-A pathway. PCGEM1 is implicated in activating the JAK/STAT3 pathway.

Text mining of the figure suggests these Homo sapiens genes: TDRG1, TUG1, PCGEM1, STAT3, VEGFA
